MNXR160053: O-antigen group O:58 polymerase yielding a short O antigen length (15 repeat units)

Reaction: Periplasmic O antigen group O:58 polysaccharide with a short chain length (15 repeat units) + 4 undecaprenyl diphosphate = 5 Cytoplasmic O antigen group O:58 repeat unit on undecaprenyl diphosphate carrier
Not balanced or not checked.
Compounds:
- Periplasmic O antigen group O:58 polysaccharide with a short chain length (15 repeat units) (MNXM1092381; biggM:OA58_ST)
- undecaprenyl diphosphate (MNXM1364680; chebi:53042), C55H92O7P2, charge 0, SMILES CC(C)=CCCC(C)=CCCC(C)=CCCC(C)=CCCC(C)=CCCC(C)=CCCC(C)=CCCC(C)=CCCC(C)=CCCC(C)=CCCC(C)=CCOP(=O)(O)OP(=O)(O)O
- Cytoplasmic O antigen group O:58 repeat unit on undecaprenyl diphosphate carrier (MNXM1094377; biggM:udcdpglcnac_a1_3_quinac_a1_3_glcnac_b1_6_quinac)

The same reaction in each source database:
- BiGG OA58PST (O-antigen group O:58 polymerase yielding a short O antigen length (15 repeat units)): 4 Undecaprenyl diphosphate + Periplasmic O antigen group O:58 polysaccharide with a short chain length (15 repeat units) = 5 Cytoplasmic O antigen group O:58 repeat unit on undecaprenyl diphosphate carrier
